A compound

Properties:
- Formula: C16H19ClN2
- Exact mass: 274.1237
- Mol weight: 274.79

The compound described above: Dexchlorpheniramine
KEGG compound C06946

Comment:
- Same as: D07803

Cross-references:
- CAS: 25523-97-1
- PubChem: 9161
- ChEBI: 4464
- NIKKAJI: J19.804H
